Regulon: GlnR regulon
Organism: Staphylococcus haemolyticus JCSC1435
Source: RegPrecise 3
Regulator type: Transcription factor
Regulation mode: repressor
Size: 3 genes in 2 operons
Method: comparative genomics reconstruction; positions are relative to the first gene's start codon
Biological process: Nitrogen assimilation
Effector: Feedback-inhibited GlnA, glutamine synthetase
Regulator family: MerR
Regulator locus tag: SH1601
Regulog: GlnR - Staphylococcaceae

Regulated operons:
Operon nrgA
  Sites: TTGTTATATTATGTAACAT at -96 (score 4.8); GTGTCATTTTATCTTACAC at -74 (score 4.7)
  nrgA (SH0989): ammonium transporter
Operon glnR-glnA
  Site: ATGTAAGAAAACCTAACAT at -86 (score 6)
  glnR (SH1601): HTH-type transcriptional regulator GlnR
  glnA (SH1600): glutamine synthetase
